Organism: Mus musculus
Source: TRRUST v2
Content: regulatory links found by sentence-based text mining and checked by hand

Activated targets (1):
- Mef2c (myocyte enhancer factor 2C): PMID 19914232

Transcription factor: Foxj3 (forkhead box J3)
